Organism: Rattus norvegicus
Source: CORUM 5.0

Subunits:
- Kpnb1
- Tacr3

Complex: Kpnb1-Tacr3 complex